Pathway figure: Prodigiosin inhibits the proliferation of glioblastoma by regulating the KIAA1524/PP2A signaling pathway
Paper: Prodigiosin inhibits the proliferation of glioblastoma by regulating the KIAA1524/PP2A signaling pathway. Wenguo Zhao, et al. Sci Rep. 2022;12:18527. PMC9630538, F7
Automatic matches of the figure's words to Homo sapiens gene names (unchecked): ELK1, KCNH4, KCNH8, CDKN1A, TCEAL1, NSG1, H3P16, AKT1, AKT2, AKT3, PTPA, CIP2A

Caption: summarized signal pathway diagram of PG.
